Gene set: IQD_PROTEIN_FAMILY
Species: Arabidopsis thaliana
Database: PlantGSEA
Description: IQD Protein Family
Collection: other

Genes (31):
IQD6, IQD12, IQD3, IQD24, IQD16, Iqd4, IQD25, IQD1, IQD23, IQD28, IQD18, IQD14, iqd32, IQD27, IQD13, IQD22, IQD10, iqd2, iqd15, iqd8, IQD11, IQD19, IQD31, IQD26, iqd17,
IQD5, IQD30, iqd21, IQD29, iqd9, iqd33
